Variant: TMPRSS2-ERG fusion
KEGG variant 2078v1, Homo sapiens
Type: 
Gene: ERG  ETS transcription factor ERG

## Variations
- deletion del(21)(q22.2;q22.3); COSF: 121 125 128
- inversion inv(21)(q22.2;q22.3); COSF: 121 125 128

## Networks
- Transcription (cancer) (nt06240)
- Prostate cancer (nt06272)

## Diseases
- Prostate cancer (H00024)

## References
- Brenner JC and Chinnaiyan AM. Translocations in epithelial cancers. Biochim Biophys Acta 1796:201-15 (2009) doi:10.1016/j.bbcan.2009.04.005
- Prensner JR and Chinnaiyan AM. Oncogenic gene fusions in epithelial carcinomas. Curr Opin Genet Dev 19:82-91 (2009) doi:10.1016/j.gde.2008.11.008
